Left side:
- decanoyl-[ACP]: GENERIC:9640; reactive part O-(S-decanoylpantetheine-4'-phosphoryl)-L-serine residue (CHEBI:78468)
- malonyl-[ACP]: GENERIC:9623; reactive part O-(S-malonylpantetheine-4'-phosphoryl)-L-serine residue (CHEBI:78449)
- H(+) [hydron]: CHEBI:15378; formula H, charge 1; SMILES [H+]
Right side:
- 3-oxododecanoyl-[ACP]: GENERIC:9641; reactive part O-(S-3-oxododecanoylpantetheine-4'-phosphoryl)-L-serine residue (CHEBI:78469)
- holo-[ACP]: GENERIC:9685; reactive part O-(pantetheine-4'-phosphoryl)-L-serine residue (CHEBI:64479)
- CO2 [carbon dioxide]: CHEBI:16526; formula CO2, charge 0; SMILES O=C=O
Reaction SMILES (left to right): *N[C@@H](COP(=O)([O-])OCC(C)(C)[C@@H](O)C(=O)NCCC(=O)NCCSC(=O)CCCCCCCCC)C(*)=O.*N[C@@H](COP(=O)([O-])OCC(C)(C)[C@@H](O)C(=O)NCCC(=O)NCCSC(=O)CC(=O)[O-])C(*)=O.[H+]>>*N[C@@H](COP(=O)([O-])OCC(C)(C)[C@@H](O)C(=O)NCCC(=O)NCCSC(=O)CC(=O)CCCCCCCCC)C(*)=O.*N[C@@H](COP(=O)([O-])OCC(C)(C)[C@@H](O)C(=O)NCCC(=O)NCCS)C(*)=O.O=C=O
Status: approved, chemically balanced.

Enzymes curated in Swiss-Prot (12 proteins, 8 organisms):
- Arabidopsis thaliana (Mouse-ear cress): KAS, 3-oxoacyl-[acyl-carrier-protein] synthase, mitochondrial (Q8L3X9; physiological direction left-to-right; experimental; PMID:28202596)
- Escherichia coli (strain K12): fabB, 3-oxoacyl-[acyl-carrier-protein] synthase 1 (P0A953; physiological direction left-to-right; experimental; PMID:9013860); fabF, 3-oxoacyl-[acyl-carrier-protein] synthase 2 (P0AAI5; physiological direction left-to-right; experimental; PMID:9013860)
- Homo sapiens (Human): FASN, Fatty acid synthase (P49327; physiological direction left-to-right; experimental; PMID:7567999, PMID:8962082, PMID:9356448); OXSM, 3-oxoacyl-[acyl-carrier-protein] synthase, mitochondrial (Q9NWU1; physiological direction left-to-right; experimental; PMID:15668256)
- Mus musculus (Mouse): Fasn, Fatty acid synthase (P19096; physiological direction left-to-right; experimental; PMID:31811668); Oxsm, 3-oxoacyl-[acyl-carrier-protein] synthase, mitochondrial (Q9D404; physiological direction left-to-right; by similarity)
- Bos taurus (Bovine): OXSM, 3-oxoacyl-[acyl-carrier-protein] synthase, mitochondrial (Q0VCA7; physiological direction left-to-right; by similarity); FASN, Fatty acid synthase (Q71SP7; physiological direction left-to-right; curator inference; PMID:16772574)
- Gallus gallus (Chicken): FASN, Fatty acid synthase (P12276; physiological direction left-to-right; by similarity)
- Rattus norvegicus (Rat): Fasn, Fatty acid synthase (P12785; physiological direction left-to-right; by similarity)
- Schizosaccharomyces pombe (strain 972 / ATCC 24843) (Fission yeast): SPBC887.13c, Putative 3-oxoacyl-[acyl-carrier-protein] synthase, mitochondrial (O94297; physiological direction left-to-right; by similarity)

Literature: PMID:7567999, PMID:15668256, PMID:9356448, PMID:8962082, PMID:9013860

These participants make up RHEA:41868: decanoyl-[ACP] + malonyl-[ACP] + H(+) = 3-oxododecanoyl-[ACP] + holo-[ACP] + CO2
Gene Ontology function: GO:0004315 3-oxoacyl-[acyl-carrier-protein] synthase activity
Cross-references: EcoCyc RXN-9531; MetaCyc RXN-9531; KEGG R04963
Specific form of: a fatty acyl-[ACP] + malonyl-[ACP] + H(+) = a 3-oxoacyl-[ACP] + holo-[ACP] + CO2 (RHEA:22836)
